Amino Acid Metabolism:Arginine and proline metabolism:Alanine, aspartate and glutamate metabolism in an organism that the file does not name
Subsystem of OptFlux repository model iCY1106, a genome-scale metabolic model of an organism that the file does not name. It holds 1 reaction and 1 gene.

1. glutaminase, EC 3.5.1.2
   H2O + l-glutamine => ammonia + l-glutamate  (cytoplasm)
   Genes: MA-153-507